References for The Hydrophobic/Hydrophilc Nanopore (HH-NP) Family (TC 1.D.188)

Polster, J.W., F. Aydin, J.P. de Souza, M.Z. Bazant, T.A. Pham, and Z.S. Siwy. (2022). Rectified and Salt Concentration Dependent Wetting of Hydrophobic Nanopores. J. Am. Chem. Soc. 144: 11693-11705.